Candidate Homo sapiens genes, from OCR of the figure and alias matching: SUFU, HHAT, SCUBE2, SMO, GRK2, HHIP, HP, KIN

Caption: Biological processes of the canonical Hedgehog (Hh) signaling pathway. The major steps in the canonical Hh signaling pathway in mammals have been elucidated: Hh biogenesis, release, transmission, reception, and intracellular transduction. (A). In the endoplasmic reticulum (ER), the Hh ligand undergoes two sequential lipid modifications, including cholesterol added by an autoprocessing reaction and palmitate attached by Hh acetyltransferase (Hhat). Dispatched homologue 1 (DISP1) then transfers the Hh ligand to its carrier, the cubulin (CUB) domain of epidermal growth factor (EGF)-like protein 2 (SCUBE2). This SCUBE2-mediated soluble complex enables the long-range transport of the hydrophobic Hh ligand in the intercellular matrix to the Hh-receiving cell. (B). In the absence of the Hh ligand (pathway-off), patched (PTCH), located on the primary cilium (PC), inhibits Smoothened (SMO) as a sterol transporter, which means sterols are barely accessible to SMO. As a result, SMO remains inactive in the cytoplasm. Simultaneously, glioma-associated oncogene (GLI) interacts with the suppressor of fused (SUFU) to form a complex, which undergoes phosphorylation by protein kinase A (PKA), glycogen synthase kinase-3 (GSK3β), and casein kinase 1 (CK1). This is followed by ubiquitin-mediated proteolysis via β-transducin repeat-containing protein (βTRCP), producing a truncated repressor form of GLI (GLIR), which inhibits the transcription of target genes. (C). In the presence of the Hh ligand (pathway-on), the binding of the Hh ligand to PTCH is facilitated via co-receptors such as those cell adhesion molecule-related/downregulated by oncogenes (CDO), brother of CDO (BOC), and growth arrest-specific protein 1 (GAS1). The Hh-PTCH compound then leaves the ciliary membrane and is degraded, which can generate the environment where SMO can be accessible to sterols and be activated. Kinesin protein 3 (Kif3) and β-arrestin mediate the movement of SMO from the cytoplasm into the PC. CK1 and G protein-coupled receptor kinase 2 (GRK2) phosphorylate SMO to be fully activated, allowing the SUFU/ GLI complex to enter the PC with the assistance of Kif7. Once at the tip of the PC, GLI dissociates from SUFU and remains in its full-length active form (GLIA). GLIA then translocates to the nucleus, where it drives the transcription of target genes
Paper: Hedgehog Signaling Pathway in Fibrosis and Targeted Therapies. Yuchen Hu, et al. Biomolecules. 2024 Dec;14(12). PMC11727624, F1
Pathway figure: Biological processes of the canonical Hedgehog (Hh) signaling pathway
